Organism: Mus musculus

Receptors in cell-cell communication lists:
1. Tecta (Alpha-tectorin): listed by CellTalkDB, ConnectomeDB2025, LIANA mouse consensus; PMID 25080593
2. Tectb (Beta-tectorin): listed by CellTalkDB, ConnectomeDB2025, LIANA mouse consensus; PMID 25080593

Ligand: Ceacam16
Protein name: Cell adhesion molecule CEACAM16